Relations of Homo sapiens SRL in Comparative Toxicogenomics Database, through Pathway Commons

SRL is affected by 4,4'-sulfonyldiphenol [PMID 31601247]; Aflatoxin B2 alpha [PMID 30157460]; Arsenic [PMID 36861143]; N-methyl-4-phenylpyridinium [PMID 24810058]; Ophiopogonin D [PMID 35905946]; aflatoxin B1 [PMID 30157460]; aristolochic acid A [PMID 33212167]; benzo[a]pyrene [PMID 30157460]; benzo[e]pyrene [PMID 30157460]; doxorubicin [PMID 29803840, 30031762]; methapyrilene [PMID 30157460]; nickel atom [PMID 25583101]; sunitinib [PMID 31533062]; triclosan [PMID 30510588]; valproic acid [PMID 29154799].